Category: Postsynaptic cell membrane
Organism: Homo sapiens
Source: UniProt location, location

Members (122):
1. ADGRL2, ADGRL3, AKAP5, ANK2, ANK3, ARC, ASIC1, ATAD1, CBLN1, CHRM1, CHRM2, CHRM3, CHRM4, CHRM5, CHRNA1, CHRNA7, CHRNB1, CHRND, CHRNE, CHRNG, CLSTN1, CLSTN2, CLSTN3, CNIH2, CNIH3, COL13A1, DAG1, DGKB, DMD, DNAJA3, FAIM2, FBXO45, FMR1, GABBR1, GABBR2, GABRA1, GABRA2, GABRA3, GABRA4, GABRA5, GABRA6, GABRB1, GABRB2, GABRB3, GABRE, GABRG1, GABRG2, GABRG3, GABRQ, GABRR1
2. GABRR2, GABRR3, GLRA1, GLRA2, GLRA3, GLRB, GPHN, GPR158, GPR179, GRIA1, GRIA2, GRIA3, GRIA4, GRID1, GRID2, GRID2IP, GRIK1, GRIK2, GRIK3, GRIK4, GRIK5, GRIN1, GRIN2A, GRIN2B, GRIN2C, GRIN2D, GRIN3A, GRIN3B, GRIP1, GRM1, HTR3A, HTR3B, HTR3C, HTR3D, HTR3E, IGSF21, IGSF9B, ITGB3, KCNB1, KCNC2, KCND2, KCNJ4, KCTD12, KCTD16, KCTD8, LHFPL4, LRFN2, LRFN3, LRRC4, LRRC4C
3. LRRTM1, LRRTM2, LRRTM3, LRRTM4, MUSK, NECTIN3, NLGN2, PCDH8, PRR7, RAPSN, RPH3A, SHC4, SRGAP2, SSPN, SYAP1, TAMALIN, TENM2, TMUB1, TRAPPC4, TRPV1, UTRN, ZC4H2